Pathway: tRNA-queuosine biosynthesis
Organism: Exiguobacterium artemiae (strain DSM 17290 / CCUG 55495 / CIP 109462 / JCM 13490 / 255-15) (Exiguobacterium sibiricum)

Class: tRNA modification

Member: S-adenosylmethionine:tRNA ribosyltransferase-isomerase, gene queA (Exig_2096), UniProt B1YJR0, EC 2.4.99.17
  7-aminomethyl-7-carbaguanosine(34) in tRNA + S-adenosyl-L-methionine = epoxyqueuosine(34) in tRNA + adenine + L-methionine + 2 H(+) [RHEA:32155]
  Location: Cytoplasm
  Function: Transfers and isomerizes the ribose moiety from AdoMet to the 7-aminomethyl group of 7-deazaguanine (preQ1-tRNA) to give epoxyqueuosine (oQ-tRNA).
  Evidence for the pathway: by sequence model
Member: NADPH-dependent 7-cyano-7-deazaguanine reductase, gene queF (Exig_2908), UniProt B1YFM9, EC 1.7.1.13
  7-aminomethyl-7-carbaguanine + 2 NADP(+) = 7-cyano-7-carbaguanine + 2 NADPH + 3 H(+) [RHEA:13409]
  Location: Cytoplasm
  Evidence for the pathway: by sequence model
